(R)-mevalonate biosynthesis in Panax ginseng (Korean ginseng)

Class: Metabolic intermediate biosynthesis

Sub-pathway: (R)-mevalonate from acetyl-CoA
Step 3 of 3: 3-hydroxy-3-methylglutaryl coenzyme A reductase 1, gene HMGR1, UniProt A0A0A1C3I2, EC 1.1.1.34
  (R)-mevalonate + 2 NADP(+) + CoA = (3S)-3-hydroxy-3-methylglutaryl-CoA + 2 NADPH + 2 H(+) [RHEA:15989]
  Regulation: Competitive inhibition by mevinolin (Mev) is leading to a significant reduction of total ginsenoside in adventitious roots. Triggered by darkness.
  Location: Endoplasmic reticulum membrane; Multi-pass membrane protein. Plastid, chloroplast membrane; Multi-pass membrane protein. Peroxisome membrane; Multi-pass membrane protein
  Function: Catalyzes the synthesis of mevalonate, the specific precursor of all isoprenoid compounds present in plants (By similarity). Component of the triterpene saponins (e.g. ginsenosides or panaxosides) and phytosterols biosynthetic pathways (PubMed:24569845, PubMed:29378087). Promotes triterpenes accumulation in roots (PubMed:24569845).
  Evidence for the pathway: curator inference
Step 3 of 3: 3-hydroxy-3-methylglutaryl coenzyme A reductase 2-A, gene HMGR2, UniProt A0A0A1C930, EC 1.1.1.34
  (R)-mevalonate + 2 NADP(+) + CoA = (3S)-3-hydroxy-3-methylglutaryl-CoA + 2 NADPH + 2 H(+) [RHEA:15989]
  Regulation: Competitive inhibition by mevinolin (Mev) is leading to a significant reduction of total ginsenoside in adventitious roots. Triggered by darkness.
  Location: Endoplasmic reticulum membrane; Multi-pass membrane protein. Plastid, chloroplast membrane; Multi-pass membrane protein. Peroxisome membrane; Multi-pass membrane protein
  Evidence for the pathway: curator inference
Step 3 of 3: 3-hydroxy-3-methylglutaryl coenzyme A reductase 2-B, gene HMGR2, UniProt U5JCC6, EC 1.1.1.34
  (R)-mevalonate + 2 NADP(+) + CoA = (3S)-3-hydroxy-3-methylglutaryl-CoA + 2 NADPH + 2 H(+) [RHEA:15989]
  Location: Endoplasmic reticulum membrane; Multi-pass membrane protein
  Evidence for the pathway: curator inference
